# MAP2K3

Organism: Danio rerio
Source: iPTMnet
Note: the organism is that of the substrates

Substrates (phosphorylation sites) (2):
- mapk14a (mitogen-activated protein kinase 14a): T181 (UniProt); Y183 (UniProt); PMID 10995439
- mapk14b (mitogen-activated protein kinase 14b): T181 (UniProt); Y183 (UniProt); PMID 10995439
